Relations of Homo sapiens MIR196A1 in Comparative Toxicogenomics Database, through Pathway Commons

MIR196A1 is affected by Resveratrol [PMID 20637737, 23557933]; benzo[a]pyrene [PMID 27901495]; bisphenol A [PMID 31601247].